A KEGG ortholog group

Reactions catalysed
Puerarin <=> Daidzein + 1,5-Anhydro-D-erythro-hex-1-en-3-ulose (R13053)

Pathways
Degradation of flavonoids (map00946)

This ortholog is puerarin oxidase.
KEGG ortholog K26172
Symbol: dgpA

Cross-references
COG: COG0673

References
Nakamura K et al. Deglycosylation of the Isoflavone C-Glucoside Puerarin by a Combination of Two Recombinant Bacterial Enzymes and 3-Oxo-Glucose. Appl Environ Microbiol 86:e00607-20 (2020) PMID:32385077
